A KEGG ortholog group

## Pathways
  Oxidative phosphorylation (map00190)
  Metabolic pathways (map01100)

## Modules
  Cytochrome bc1 complex respiratory unit (M00151)

## Functional classification
  Enzymes > 7. Translocases > 7.1  Catalysing the translocation of protons > 7.1.1  Linked to oxidoreductase reactions > 7.1.1.8  quinol---cytochrome-c reductase

This ortholog is quinol---cytochrome-c reductase cytochrome b subunit.
KEGG ortholog K03891
Symbol: qcrB
EC: 7.1.1.8

## Genes in model organisms
  Mycobacterium tuberculosis H37Rv: qcrB

## Cross-references
  COG: COG1290

## References
  Niebisch A and Bott M. Molecular analysis of the cytochrome bc1-aa3 branch of the Corynebacterium glutamicum respiratory chain containing an unusual diheme cytochrome c1. Arch Microbiol 175:282-94 (2001) doi:10.1007/s002030100262
